Pathway: UDP-N-acetyl-alpha-D-glucosamine biosynthesis
Organism: Rhodopseudomonas palustris (strain BisB5)

Class: Nucleotide-sugar biosynthesis

Sub-pathway: N-acetyl-alpha-D-glucosamine 1-phosphate from alpha-D-glucosamine 6-phosphate (route II)
Step 2 of 2: Bifunctional protein GlmU, gene glmU (RPD_2617), UniProt Q136Z3, EC 2.7.7.23, 2.3.1.157
  alpha-D-glucosamine 1-phosphate + acetyl-CoA = N-acetyl-alpha-D-glucosamine 1-phosphate + CoA + H(+) [RHEA:13725]
  N-acetyl-alpha-D-glucosamine 1-phosphate + UTP + H(+) = UDP-N-acetyl-alpha-D-glucosamine + diphosphate [RHEA:13509]
  Cofactors: Mg(2+)
  Location: Cytoplasm
  Evidence for the pathway: by sequence model

Sub-pathway: UDP-N-acetyl-alpha-D-glucosamine from N-acetyl-alpha-D-glucosamine 1-phosphate
Step 1 of 1: Bifunctional protein GlmU, gene glmU (RPD_2617), UniProt Q136Z3, EC 2.7.7.23, 2.3.1.157
  alpha-D-glucosamine 1-phosphate + acetyl-CoA = N-acetyl-alpha-D-glucosamine 1-phosphate + CoA + H(+) [RHEA:13725]
  N-acetyl-alpha-D-glucosamine 1-phosphate + UTP + H(+) = UDP-N-acetyl-alpha-D-glucosamine + diphosphate [RHEA:13509]
  Cofactors: Mg(2+)
  Location: Cytoplasm
  Function: Catalyzes the last two sequential reactions in the de novo biosynthetic pathway for UDP-N-acetylglucosamine (UDP-GlcNAc). The C-terminal domain catalyzes the transfer of acetyl group from acetyl coenzyme A to glucosamine-1-phosphate (GlcN-1-P) to produce N-acetylglucosamine-1-phosphate (GlcNAc-1-P), which is converted into UDP-GlcNAc by the transfer of uridine 5-monophosphate (from uridine 5-triphosphate), a reaction catalyzed by the N-terminal domain.
  Evidence for the pathway: by sequence model
